Drug group: Anthracycline antineoplastic
KEGG drug group DG01682

[Class]
  Antineoplastic

[Members]
  Doxorubicin
  D03899  Doxorubicin (USAN/INN)
  D01275  Doxorubicin hydrochloride (JP18/USP)  <JP/US>
  Daunorubicin
  D07776  Daunorubicin (INN)
  D01264  Daunorubicin hydrochloride (JP18/USP)  <JP/US>
  D10787  Daunorubicin citrate
  Epirubicin
  D07901  Epirubicin (INN)
  D02214  Epirubicin hydrochloride (JP18/USP)  <JP/US>
  Aclarubicin
  D02756  Aclarubicin (USAN/INN)
  D01911  Aclarubicin hydrochloride (JP18)  <JP>
  D06386  Zorubicin hydrochloride (USAN)
  Idarubicin
  D08062  Idarubicin (INN)
  D01747  Idarubicin hydrochloride (JP18/USP)  <JP/US>
  Pirarubicin
  D01885  Pirarubicin (JP18/INN)
  D08386  Pirarubicin hydrochloride  <JP>
  D02697  Valrubicin (USP/INN)  <US>
  Amrubicin
  D08854  Amrubicin (USAN/INN)
  D07100  Amrubicin hydrochloride (JAN/USAN)  <JP>
  Pixantrone
  D05522  Pixantrone (USAN/INN)
  D09654  Pixantrone dimaleate (USAN)
  Aldoxorubicin
  D10383  Aldoxorubicin (USAN/INN)
  D10384  Aldoxorubicin Hydrochloride (USAN)
  D03414  Carubicin hydrochloride (USAN)
  D04067  Esorubicin hydrochloride (USAN)
  D08871  Berubicin hydrochloride (USAN)

[Comment]
  ATC code: L01DB
